EC 6.3.5.7, glutaminyl-tRNA synthase (glutamine-hydrolysing) (SABIO-RK enzyme)
Other names: glutamyl-tRNAGln:L-glutamine amido-ligase (ADP-forming); Glu-AdT; Glu-tRNAGln amidotransferase; glutamyl-tRNAGln amidotransferase; Glu-tRNAGln:L-glutamine amido-ligase (ADP-forming)
Class: Ligases > Forming carbon-nitrogen bonds > Carbon--nitrogen ligases with glutamine as amido-N-donor

Reactions measured:
- H2O + L-Glutamine <-> L-Glutamate + NH3
- ADP + Phosphate + L-Glutamate + L-Glutaminyl-tRNA(Gln) <-> ATP + L-Glutamine + L-Glutamyl-tRNA(Gln)
- L-Glutamine + L-Glutamyl-tRNA(Gln) + Adenosine 5-O-(3-thiotriphosphate) <-> ADP + L-Glutamate + L-Glutaminyl-tRNA(Gln) + Thiophosphate